Caption: (A) SF concentrations of 2-AG and AEA (ng/mL) measured by LC-MS/MS, compared between low and high KOOS pain groups. 2-AG is significantly elevated in the high-pain group. (B) Hypothesized signaling in a low pain state with low-grade synovitis: normal CB2R expression and physiological 2-AG levels promote CB2R activation via the Gαi/o pathway. This inhibits adenylyl cyclase, reduces cAMP, and suppresses NFκB activation, decreasing pro-inflammatory cytokine production and reducing inflammation/synovitis. TRPV1 activity is likely to be at baseline or appropriately modulated, contributing to lower pain perception. Graphic created in BioRender: Marrero, L. (2025) https://biorender.com/wdd2owj [34]. (C) Hypothesized signaling in a high pain state with high-grade synovitis: increased inflammation and an acidic microenvironment lead to TRPV1 overactivation. This drives supra-physiological 2-AG production and accumulation. Sustained high 2-AG levels lead to chronic CB2R activation, desensitization, downregulation (reduced receptor amounts), and a potential paradoxical shift to pro-inflammatory Gαs signaling. This impairs CB2R's protective effects, potentially increasing NFκB activity and pro-inflammatory cytokine production, exacerbating synovitis, TRPV1 sensitization, and pain. Graphic created in BioRender: Marrero, L. (2025) https://biorender.com/aoj686t [35].SF: synovial fluid, 2-AG: 2-arachidonoylglycerol, AEA: anandamide, LC-MS/MS: liquid chromatography-tandem mass spectrometry, KOOS: Knee Injury and Osteoarthritis Outcome Score, CB2R: cannabinoid receptor type 2, cAMP: cyclic adenosine monophosphate, NFκB: nuclear factor kappa-light-chain-enhancer of activated B cells, TRPV1: transient receptor potential vanilloid 1
Paper: Opposing Synovial Cannabinoid Receptor Type 2 and Transient Receptor Potential Vanilloid 1 Expression in Painful Osteoarthritis. Alexander Muacevic, et al. Cureus. 2025 Sep 12;17(9). PMC12515457, F3
Pathway figure: Synovial fluid endocannabinoid levels and hypothesized signaling in low versus high pain states
